calbistrin A biosynthetic gene cluster (FunBGCs FBGC00257)

Organism: Penicillium decumbens IBT 11843
Core enzymes: HR-PKS

Genes, in cluster order
- calM: short-chain dehydrogenase/reductase CalM
- calL (PENDEC_c013G00617; OQD73856.1): cytochrome P450 monooxygenase CalL
- calK (PENDEC_c013G03312; OQD73827.1): trans-acting enoylreductase CalK
- calJ: esterase CalJ
- calI (PENDEC_c013G00477; OQD73893.1): short-chain dehydrogenase/reductase CalI
- calH (PENDEC_c013G02261; OQD73938.1): trans-acting methyltransferase CalH
- calG: bifunctional cytochrome P450/NADPH-P450 reductase CalG
- calF (PENDEC_c013G03789; OQD73976.1): FAD-linked oxidoreductase CalF
- calE (PENDEC_c013G04259; OQD73977.1): cytochrome P450 monooxygenase CalE
- calD (PENDEC_c013G04601; OQD73799.1): acyltransferase CalD
- calC (PENDEC_c013G06298; OQD73953.1): transcription factor CalC
- calB (PENDEC_c013G07044; OQD73972.1): major facilitator superfamily transporter CalB
- calA (PENDEC_c013G00595; OQD73955.1): polyketide synthase CalA

References: PMID 30598828, doi:10.1186/s40694-018-0063-4